A compound

Reactions:
  Ferulate + CoA + ATP <=> Feruloyl-CoA + this compound (R05744, EC 6.2.1.34)
  ATP + L-Glutamate + Histamine <=> this compound + N(alpha)-gamma-L-Glutamylhistamine (R07643, EC 6.3.2.18)
  L-Lysine + (2R,3R)-3-Methylornithine + ATP <=> (2R,3R)-3-Methylornithinyl-N6-lysine + this compound (R10011, EC 6.3.2.59, 6.3.2.-)

Name of this compound: Products of ATP breakdown
KEGG compound C07305

Cross-references:
  PubChem: 9513
